trans-aconitate(in) + citrate(out) = trans-aconitate(out) + citrate(in)
Rhea reaction RHEA:72479

Participants:
- trans-aconitate [trans-aconitate(3−)] (inside): CHEBI:15708; formula C6H3O6, charge -3; SMILES O=C([O-])/C=C(\CC(=O)[O-])C(=O)[O-]
- citrate [citrate(3−)] (outside): CHEBI:16947; formula C6H5O7, charge -3; SMILES O=C([O-])CC(O)(CC(=O)[O-])C(=O)[O-]
- trans-aconitate [trans-aconitate(3−)] (outside): CHEBI:15708; formula C6H3O6, charge -3; SMILES O=C([O-])/C=C(\CC(=O)[O-])C(=O)[O-]
- citrate [citrate(3−)] (inside): CHEBI:16947; formula C6H5O7, charge -3; SMILES O=C([O-])CC(O)(CC(=O)[O-])C(=O)[O-]
Reaction SMILES (left to right): O=C([O-])/C=C(\CC(=O)[O-])C(=O)[O-].O=C([O-])CC(O)(CC(=O)[O-])C(=O)[O-]>>O=C([O-])/C=C(\CC(=O)[O-])C(=O)[O-].O=C([O-])CC(O)(CC(=O)[O-])C(=O)[O-]
Status: approved, transport across a membrane, chemically balanced.

Enzymes curated in Swiss-Prot (6 proteins, 5 organisms):
- Homo sapiens (Human): SLC25A1, Tricarboxylate transport protein, mitochondrial (P53007; experimental; PMID:29031613)
- Rattus norvegicus (Rat): Slc25a1, Tricarboxylate transport protein, mitochondrial (P32089; experimental; PMID:2804096)
- Bos taurus (Bovine): SLC25A1, Tricarboxylate transport protein, mitochondrial (P79110; by similarity)
- Danio rerio (Zebrafish) (Brachydanio rerio): slc25a1b, Tricarboxylate transport protein B, mitochondrial (F1R4U0; by similarity); slc25a1a, Tricarboxylate transport protein A, mitochondrial (Q6PGY3; by similarity)
- Mus musculus (Mouse): Slc25a1, Tricarboxylate transport protein, mitochondrial (Q8JZU2; by similarity)

Literature: PMID:2804096, PMID:29031613
